Regulon: AglR regulon
Species: Mesorhizobium loti MAFF303099
Database: RegPrecise 3
Biological process: Alpha-glucosides utilization
Effector: Alpha-glucoside; Maltose; Trehalose; Sucrose
Regulator family: LacI
Regulator locus tag: mlr5115
Regulog: AglR - Rhizobiales
Regulator type: Transcription factor
Regulation mode: repressor
Size: 6 genes in 2 operons
Method: comparative genomics reconstruction; positions are relative to the first gene's start codon

Regulated operons:
Operon aglR
  Sites: CTTCCAAAGCGCTTTGGCTT at -240 (score 6.2); ATTTAAAAGCGCTTTGAGGG at -21 (score 5.4)
  aglR (mlr5115): Transcriptional regulator of alpha-glucoside utilization, LacI family
Operon aglE-aglF-aglG-aglA-aglK
  Site: AAGCCAAAGCGCTTTGGAAG at -138 (score 6.2)
  aglE (mll5113): Alpha-glucoside ABC transporter periplasmic sugar-binding protein
  aglF (mll5112): Alpha-glucoside ABC transporter permease protein
  aglG (mll5110): Alpha-glucoside ABC transporter permease protein
  aglA (mll5109): Alpha-glucosidase AglA
  aglK (mll5107): Alpha-glucoside transport ATP-binding protein AglK
